TTC19
Organism: Homo sapiens
Identifier: Q6DKK2
Protein name: Tetratricopeptide repeat protein 19, mitochondrial

Regulation collected from pathway and interaction resources:
KIF13A (Kinesin-like protein KIF13A) activates TTC19 [SIGNOR; PMID 20208530]
ZFYVE26 (Zinc finger FYVE domain-containing protein 26) activates TTC19 [SIGNOR; PMID 20208530]
AR (Androgen receptor) regulates transcription of TTC19 [HTRIdb; PMID 20610535]
Binding partners, no direction known: ATXN1 [HPRD, IntAct, SPIKE; PMID 16713569, 32814053]; GPANK1 [HINT, HuRI, IntAct; PMID 33961781, 32296183]; IHO1 [HuRI, IntAct; PMID 25416956, 32296183]; TCAP [HuRI, IntAct; PMID 23414517, 32296183]; UPF3B [HPRD, SPIKE; PMID 15231747, 16713569]

Intercellular roles and location: intracellular